MNXR179445: RXN-4243

Reaction: sitosterol (MNXM1371567) + NADP(+) (MNXM5) = H(+) (MNXM1) + NADPH (MNXM738702) + stigmasterol (MNXM739074)
Mass and charge balanced.

The same reaction in each source database:
- ModelSEED rxn30827 (RXN-4243; reac_751): NADP + Sitosterol = NADPH + H+ + Stigmasterol
